Reaction: cyanidin 3,7-di-O-beta-D-glucoside + (E)-ferulate = cyanidin 3-O-beta-D-glucoside + 1-O-[(E)-feruloyl]-beta-D-glucose
Mass and charge balanced.

The same reaction in each source database:
- MetaCyc: cyanidin-3-O-beta-D-glucoside + 1-O-feruloyl-beta-D-glucose => cyanidin 3,7-di-O-beta-D-glucoside + ferulate

Names: cyanidin 3-O-glucoside 7-O-glucosyltransferase; cyanidin 3-O-glucoside 7-O-glucosyltransferase (acyl-glucose)
EC numbers: 2.4.1.300 (cyanidin 3-O-glucoside 7-O-glucosyltransferase (acyl-glucose))
Source identifiers: MetaCyc RXN-14446
MetaNetX MNXR197483
